Relations of Homo sapiens LINC00359 in Comparative Toxicogenomics Database, through Pathway Commons

LINC00359 is affected by 4,4'-sulfonyldiphenol [PMID 31601247]; bisphenol A [PMID 31601247]; fulvestrant [PMID 31601247].